Isopentenyl diphosphate biosynthesis via DXP pathway in Gluconobacter oxydans (strain 621H) (Gluconobacter suboxydans)

Class: Isoprenoid biosynthesis

Sub-pathway: isopentenyl diphosphate from 1-deoxy-D-xylulose 5-phosphate
Step 1 of 6: 1-deoxy-D-xylulose 5-phosphate reductoisomerase, gene dxr (GOX1816), UniProt Q5FPZ1, EC 1.1.1.267
  1-deoxy-D-xylulose 5-phosphate + NADPH + H(+) => 2-C-methyl-D-erythritol 4-phosphate + NADP(+) [RHEA:13717]
  Cofactors: Mg(2+), Mn(2+)
  Evidence for the pathway: by sequence model
Step 2 of 6: Bifunctional enzyme IspD/IspF, gene ispDF (GOX1669), UniProt Q5FQD6, EC 2.7.7.60, 4.6.1.12
  2-C-methyl-D-erythritol 4-phosphate + CTP + H(+) = 4-CDP-2-C-methyl-D-erythritol + diphosphate [RHEA:13429]
  4-CDP-2-C-methyl-D-erythritol 2-phosphate = 2-C-methyl-D-erythritol 2,4-cyclic diphosphate + CMP [RHEA:23864]
  Cofactors: a divalent metal cation
  Evidence for the pathway: by sequence model
Step 3 of 6: 4-diphosphocytidyl-2-C-methyl-D-erythritol kinase, gene ispE (GOX1559), UniProt Q5FQP6, EC 2.7.1.148
  4-CDP-2-C-methyl-D-erythritol + ATP = 4-CDP-2-C-methyl-D-erythritol 2-phosphate + ADP + H(+) [RHEA:18437]
  Function: Catalyzes the phosphorylation of the position 2 hydroxy group of 4-diphosphocytidyl-2C-methyl-D-erythritol.
  Evidence for the pathway: by sequence model
Step 4 of 6: Bifunctional enzyme IspD/IspF, gene ispDF (GOX1669), UniProt Q5FQD6, EC 2.7.7.60, 4.6.1.12
  2-C-methyl-D-erythritol 4-phosphate + CTP + H(+) = 4-CDP-2-C-methyl-D-erythritol + diphosphate [RHEA:13429]
  4-CDP-2-C-methyl-D-erythritol 2-phosphate = 2-C-methyl-D-erythritol 2,4-cyclic diphosphate + CMP [RHEA:23864]
  Cofactors: a divalent metal cation
  Function: Bifunctional enzyme that catalyzes the formation of 4-diphosphocytidyl-2-C-methyl-D-erythritol from CTP and 2-C-methyl-D-erythritol 4-phosphate (MEP) (IspD), and catalyzes the conversion of 4-diphosphocytidyl-2-C-methyl-D-erythritol 2-phosphate (CDP-ME2P) to 2-C-methyl-D-erythritol 2,4-cyclodiphosphate (ME-CPP) with a corresponding release of cytidine 5-monophosphate (CMP) (IspF).
  Evidence for the pathway: by sequence model
Step 5 of 6: 4-hydroxy-3-methylbut-2-en-1-yl diphosphate synthase (flavodoxin), gene ispG (GOX0034), UniProt Q5FUR7, EC 1.17.7.3
  (2E)-4-hydroxy-3-methylbut-2-enyl diphosphate + oxidized [flavodoxin] + H2O + 2 H(+) = 2-C-methyl-D-erythritol 2,4-cyclic diphosphate + reduced [flavodoxin] [RHEA:43604]
  Cofactors: [4Fe-4S] cluster
  Function: Converts 2C-methyl-D-erythritol 2,4-cyclodiphosphate (ME-2,4cPP) into 1-hydroxy-2-methyl-2-(E)-butenyl 4-diphosphate.
  Evidence for the pathway: by sequence model
Step 6 of 6: 4-hydroxy-3-methylbut-2-enyl diphosphate reductase, gene ispH (GOX0179), UniProt Q5FUH7, EC 1.17.7.4
  isopentenyl diphosphate + 2 oxidized [2Fe-2S]-[ferredoxin] + H2O = (2E)-4-hydroxy-3-methylbut-2-enyl diphosphate + 2 reduced [2Fe-2S]-[ferredoxin] + 2 H(+) [RHEA:24488]
  dimethylallyl diphosphate + 2 oxidized [2Fe-2S]-[ferredoxin] + H2O = (2E)-4-hydroxy-3-methylbut-2-enyl diphosphate + 2 reduced [2Fe-2S]-[ferredoxin] + 2 H(+) [RHEA:24825]
  Cofactors: [4Fe-4S] cluster
  Evidence for the pathway: by sequence model
